MNXR176612: RXN-13171.c

Reaction: 2-keto-4-pentenoate (MNXM1364413) + H(+) (MNXM1) + 2,3-dihydroxybenzoate (MNXM455) = 2-hydroxy-6-oxo-6-(2,3-dihydroxyphenyl)-hexa-2,4-dienoate (MNXM1369706) + H2O (WATER)
Mass and charge balanced.
EC numbers: 3.7.1.8 (2,6-dioxo-6-phenylhexa-3-enoate hydrolase)

The same reaction in each source database:
- ModelSEED rxn23440 (RXN-13171.c): H2O + 2-hydroxy-6-oxo-6-(2,3-dihydroxyphenyl)-hexa-2,4-dienoate = H+ + 2,3-Dihydroxybenzoate + 2-keto-4-pentenoate
